ModelSEED model template for microbial. Each reaction is followed by the functional roles that bring it into a model.

NADH + 2 H+ + But-2-enoyl-[acyl-carrier protein] => NAD + Butyryl-ACP (rxn05322; conditional)
  requires: Enoyl-[acyl-carrier-protein] reductase [NADH] (EC 1.3.1.9) OR enoyl-[acyl-carrier-protein] reductase (NADH) (EC 1.3.1.9)
NADH + 2 H+ + (2E)-Tetradecenoyl-[acp] => NAD + Myristoyl-ACP (rxn05323; conditional)
  requires: Enoyl-[acyl-carrier-protein] reductase [NADH] (EC 1.3.1.9) OR enoyl-[acyl-carrier-protein] reductase (NADH) (EC 1.3.1.9)
NADH + 2 H+ + (2E)-Dodecenoyl-[acp] => NAD + Dodecanoyl-ACP (rxn05324; conditional)
  requires: Enoyl-[acyl-carrier-protein] reductase [NADH] (EC 1.3.1.9) OR enoyl-[acyl-carrier-protein] reductase (NADH) (EC 1.3.1.9)
NADH + H+ + (2E)-Octenoyl-[acp] => NAD + Octanoyl-ACP (rxn05325; conditional)
  requires: Enoyl-[acyl-carrier-protein] reductase [NADH] (EC 1.3.1.9) OR enoyl-[acyl-carrier-protein] reductase (NADH) (EC 1.3.1.9)
NADH + H+ + (2E)-Hexenoyl-[acp] => NAD + Hexanoyl-ACP (rxn05326; conditional)
  requires: Enoyl-[acyl-carrier-protein] reductase [NADH] (EC 1.3.1.9) OR enoyl-[acyl-carrier-protein] reductase (NADH) (EC 1.3.1.9)
NADH + 2 H+ + (2E)-Decenoyl-[acp] => NAD + Decanoyl-ACP (rxn05327; conditional)
  requires: Enoyl-[acyl-carrier-protein] reductase [NADH] (EC 1.3.1.9) OR enoyl-[acyl-carrier-protein] reductase (NADH) (EC 1.3.1.9)
NADH + H+ + (2E)-Hexadecenoyl-[acp] => NAD + hexadecanoyl-acp (rxn05328; conditional)
  requires: Enoyl-[acyl-carrier-protein] reductase [NADH] (EC 1.3.1.9) OR enoyl-[acyl-carrier-protein] reductase (NADH) (EC 1.3.1.9)
(R)-3-Hydroxybutanoyl-[acyl-carrier protein] <=> H2O + But-2-enoyl-[acyl-carrier protein] (rxn05329; conditional)
  requires: 3-hydroxydecanoyl-[acyl-carrier-protein] dehydratase (EC 4.2.1.60) OR (3R)-hydroxymyristoyl-[acyl carrier protein] dehydratase (EC 4.2.1.-)
D-3-Hydroxyhexanoyl-[acp] <=> H2O + (2E)-Hexenoyl-[acp] (rxn05330; conditional)
  requires: 3-hydroxydecanoyl-[acyl-carrier-protein] dehydratase (EC 4.2.1.60) OR (3R)-hydroxymyristoyl-[acyl carrier protein] dehydratase (EC 4.2.1.-)
D-3-Hydroxydodecanoyl-[acp] <=> H2O + (2E)-Dodecenoyl-[acp] (rxn05331; conditional)
  requires: 3-hydroxydecanoyl-[acyl-carrier-protein] dehydratase (EC 4.2.1.60) OR (3R)-hydroxymyristoyl-[acyl carrier protein] dehydratase (EC 4.2.1.-) OR 3-hydroxypalmitoyl-[acyl-carrier-protein] dehydratase (EC 4.2.1.61)
2 H+ + R-3-hydroxypalmitoyl-acyl-carrierprotein- <=> H2O + (2E)-Hexadecenoyl-[acp] (rxn05332; conditional)
  requires: 3-hydroxydecanoyl-[acyl-carrier-protein] dehydratase (EC 4.2.1.60) OR (3R)-hydroxymyristoyl-[acyl carrier protein] dehydratase (EC 4.2.1.-)
(R)-3-Hydroxydecanoyl-[acyl-carrier protein] <=> H2O + H+ + (2E)-Decenoyl-[acp] (rxn05333; conditional)
  requires: 3-hydroxydecanoyl-[acyl-carrier-protein] dehydratase (EC 4.2.1.60) OR (3R)-hydroxymyristoyl-[acyl carrier protein] dehydratase (EC 4.2.1.-) OR 3-hydroxypalmitoyl-[acyl-carrier-protein] dehydratase (EC 4.2.1.61)
(R)-3-Hydroxyoctanoyl-[acyl-carrier protein] <=> H2O + (2E)-Octenoyl-[acp] (rxn05334; conditional)
  requires: 3-hydroxydecanoyl-[acyl-carrier-protein] dehydratase (EC 4.2.1.60) OR (3R)-hydroxymyristoyl-[acyl carrier protein] dehydratase (EC 4.2.1.-) OR 3-hydroxypalmitoyl-[acyl-carrier-protein] dehydratase (EC 4.2.1.61)
HMA <=> H2O + (2E)-Tetradecenoyl-[acp] (rxn05335; conditional)
  requires: 3-hydroxydecanoyl-[acyl-carrier-protein] dehydratase (EC 4.2.1.60) OR (3R)-hydroxymyristoyl-[acyl carrier protein] dehydratase (EC 4.2.1.-)
NADP + 2 H+ + R-3-hydroxypalmitoyl-acyl-carrierprotein- <=> NADPH + 3-oxohexadecanoyl-acp (rxn05336; conditional)
  requires: 3-oxoacyl-[acyl-carrier protein] reductase (EC 1.1.1.100) OR 3-oxoacyl-[acyl-carrier-protein] reductase (EC 1.1.1.100)
NADP + D-3-Hydroxyhexanoyl-[acp] <=> NADPH + 3-Oxohexanoyl-[acp] (rxn05337; conditional)
  requires: 3-oxoacyl-[acyl-carrier protein] reductase (EC 1.1.1.100) OR 3-oxoacyl-[acyl-carrier-protein] reductase (EC 1.1.1.100)
NADP + (R)-3-Hydroxydecanoyl-[acyl-carrier protein] <=> NADPH + H+ + 3-oxodecanoyl-acp (rxn05338; conditional)
  requires: 3-oxoacyl-[acyl-carrier protein] reductase (EC 1.1.1.100) OR 3-oxoacyl-[acyl-carrier-protein] reductase (EC 1.1.1.100)
NADP + (R)-3-Hydroxybutanoyl-[acyl-carrier protein] <=> NADPH + Acetoacetyl-ACP (rxn05339; conditional)
  requires: 3-oxoacyl-[acyl-carrier protein] reductase (EC 1.1.1.100) OR 3-oxoacyl-[acyl-carrier-protein] reductase (EC 1.1.1.100)
NADP + D-3-Hydroxydodecanoyl-[acp] <=> NADPH + 3-oxododecanoyl-acp (rxn05340; conditional)
  requires: 3-oxoacyl-[acyl-carrier protein] reductase (EC 1.1.1.100) OR 3-oxoacyl-[acyl-carrier-protein] reductase (EC 1.1.1.100)
NADP + (R)-3-Hydroxyoctanoyl-[acyl-carrier protein] <=> NADPH + H+ + 3-oxooctanoyl-acp (rxn05341; conditional)
  requires: 3-oxoacyl-[acyl-carrier protein] reductase (EC 1.1.1.100) OR 3-oxoacyl-[acyl-carrier-protein] reductase (EC 1.1.1.100)
NADP + HMA <=> NADPH + 3-oxotetradecanoyl-acp (rxn05342; conditional)
  requires: 3-oxoacyl-[acyl-carrier protein] reductase (EC 1.1.1.100) OR 3-oxoacyl-[acyl-carrier-protein] reductase (EC 1.1.1.100)
Acetyl-CoA + ACP <=> CoA + Acetyl-ACP (rxn05349; conditional)
  requires: 3-oxoacyl-[acyl-carrier-protein] synthase, KASII (EC 2.3.1.41) AND 3-oxoacyl-[acyl-carrier-protein] synthase, KASIII (EC 2.3.1.41)
Malonyl-acyl-carrierprotein- + Acetyl-ACP => CO2 + Acetoacetyl-ACP + ACP (rxn05347; conditional)
  requires: (3-oxoacyl-[acyl-carrier-protein] synthase, KASII (EC 2.3.1.41) AND 3-oxoacyl-[acyl-carrier-protein] synthase, KASIII (EC 2.3.1.41)) OR 3-oxoacyl-[acyl-carrier-protein] synthase, KASI (EC 2.3.1.41)
NADPH + 2 H+ + (2E)-Tetradecenoyl-[acp] => NADP + Myristoyl-ACP (rxn05351; conditional)
  requires: Enoyl-[acyl-carrier-protein] reductase [NADPH] (EC 1.3.1.10)
NADPH + H+ + (2E)-Octenoyl-[acp] => NADP + Octanoyl-ACP (rxn05352; conditional)
  requires: Enoyl-[acyl-carrier-protein] reductase [NADPH] (EC 1.3.1.10)
NADPH + 2 H+ + But-2-enoyl-[acyl-carrier protein] => NADP + Butyryl-ACP (rxn05353; conditional)
  requires: Enoyl-[acyl-carrier-protein] reductase [NADPH] (EC 1.3.1.10)
NADPH + H+ + (2E)-Hexadecenoyl-[acp] => NADP + hexadecanoyl-acp (rxn05354; conditional)
  requires: Enoyl-[acyl-carrier-protein] reductase [NADPH] (EC 1.3.1.10)
NADPH + 2 H+ + (2E)-Dodecenoyl-[acp] => NADP + Dodecanoyl-ACP (rxn05355; conditional)
  requires: Enoyl-[acyl-carrier-protein] reductase [NADPH] (EC 1.3.1.10)
NADPH + 2 H+ + (2E)-Decenoyl-[acp] => NADP + Decanoyl-ACP (rxn05356; conditional)
  requires: Enoyl-[acyl-carrier-protein] reductase [NADPH] (EC 1.3.1.10)
NADPH + H+ + (2E)-Hexenoyl-[acp] => NADP + Hexanoyl-ACP (rxn05357; conditional)
  requires: Enoyl-[acyl-carrier-protein] reductase [NADPH] (EC 1.3.1.10)
CoA + H+ + hexadecanoyl-acp <=> Palmitoyl-CoA + ACP (rxn05458; conditional)
  requires: Malonyl CoA-acyl carrier protein transacylase (EC 2.3.1.39)
H+ + Malonyl-CoA + ACP <=> CoA + Malonyl-acyl-carrierprotein- (rxn05465; conditional)
  requires: Malonyl CoA-acyl carrier protein transacylase (EC 2.3.1.39)
Octanoyl-ACP + Malonyl-acyl-carrierprotein- => CO2 + 3-oxodecanoyl-acp + ACP (rxn05343; conditional)
  requires: (3-oxoacyl-[acyl-carrier-protein] synthase, KASII (EC 2.3.1.41) AND 3-oxoacyl-[acyl-carrier-protein] synthase, KASIII (EC 2.3.1.41)) OR 3-oxoacyl-[acyl-carrier-protein] synthase, KASI (EC 2.3.1.41)
H2O + hexadecanoyl-acp <=> Palmitate + ACP (rxn06033; conditional)
H2O + Octadecenoyl-ACP <=> Oleate + ACP (rxn06251; conditional)
H2O + Dodecanoyl-ACP <=> H+ + ddca + ACP (rxn06556; conditional)
NADPH + H+ + 3-Oxostearoyl-[acp] <=> NADP + 3-Hydroxystearoyl-[acp] (rxn07577; conditional)
  requires: 3-oxoacyl-[acyl-carrier-protein] reductase (EC 1.1.1.100)
3-Hydroxystearoyl-[acp] <=> H2O + (2E)-Octadecenoyl-[acp] (rxn07578; conditional)
NADH + (2E)-Octadecenoyl-[acp] <=> NAD + Stearoyl-[acyl-carrier protein] (rxn07579; conditional)
  requires: Enoyl-[acyl-carrier-protein] reductase [NADH] (EC 1.3.1.9)
H2O + Decanoyl-ACP <=> H+ + Decanoate + ACP (rxn08433; conditional)
H2O + Myristoyl-ACP <=> H+ + Myristic acid + ACP (rxn08434; conditional)
H2O + Octanoyl-ACP <=> H+ + octanoate + ACP (rxn08438; conditional)
H2O + Octadecanoyl-ACP <=> ocdca + ACP (rxn09456; conditional)
Myristoyl-ACP + Malonyl-acyl-carrierprotein- => CO2 + 3-oxohexadecanoyl-acp + ACP (rxn05344; conditional)
  requires: (3-oxoacyl-[acyl-carrier-protein] synthase, KASII (EC 2.3.1.41) AND 3-oxoacyl-[acyl-carrier-protein] synthase, KASIII (EC 2.3.1.41)) OR 3-oxoacyl-[acyl-carrier-protein] synthase, KASI (EC 2.3.1.41)
Dodecanoyl-ACP + Malonyl-acyl-carrierprotein- => CO2 + 3-oxotetradecanoyl-acp + ACP (rxn05345; conditional)
  requires: (3-oxoacyl-[acyl-carrier-protein] synthase, KASII (EC 2.3.1.41) AND 3-oxoacyl-[acyl-carrier-protein] synthase, KASIII (EC 2.3.1.41)) OR 3-oxoacyl-[acyl-carrier-protein] synthase, KASI (EC 2.3.1.41)
Butyryl-ACP + Malonyl-acyl-carrierprotein- => CO2 + 3-Oxohexanoyl-[acp] + ACP (rxn05346; conditional)
  requires: (3-oxoacyl-[acyl-carrier-protein] synthase, KASII (EC 2.3.1.41) AND 3-oxoacyl-[acyl-carrier-protein] synthase, KASIII (EC 2.3.1.41)) OR 3-oxoacyl-[acyl-carrier-protein] synthase, KASI (EC 2.3.1.41)
Decanoyl-ACP + Malonyl-acyl-carrierprotein- => CO2 + 3-oxododecanoyl-acp + ACP (rxn05348; conditional)
  requires: (3-oxoacyl-[acyl-carrier-protein] synthase, KASII (EC 2.3.1.41) AND 3-oxoacyl-[acyl-carrier-protein] synthase, KASIII (EC 2.3.1.41)) OR 3-oxoacyl-[acyl-carrier-protein] synthase, KASI (EC 2.3.1.41)
H+ + Hexanoyl-ACP + Malonyl-acyl-carrierprotein- => CO2 + 3-oxooctanoyl-acp + ACP (rxn05350; conditional)
  requires: (3-oxoacyl-[acyl-carrier-protein] synthase, KASII (EC 2.3.1.41) AND 3-oxoacyl-[acyl-carrier-protein] synthase, KASIII (EC 2.3.1.41)) OR 3-oxoacyl-[acyl-carrier-protein] synthase, KASI (EC 2.3.1.41)
Acetyl-CoA + Malonyl-acyl-carrierprotein- <=> CoA + CO2 + Acetoacetyl-ACP (rxn08766; conditional)

The pathway above is Fatty acid biosynthesis.